LINC00574
Organism: Homo sapiens
Identifier: Q9H8X3
Protein name: Putative uncharacterized protein LINC00574

Regulation collected from pathway and interaction resources:
1. E2F4 (Transcription factor E2F4) regulates transcription of LINC00574 [HTRIdb; PMID 17531812]

Intercellular roles and location: intracellular